# Rhodomycin D + H2O <=> 10-Carboxy-13-deoxycarminomycin + Methanol
KEGG reaction R06685

Equation
Rhodomycin D + H2O <=> 10-Carboxy-13-deoxycarminomycin + Methanol

Compounds
  H2O (C00001, H2O)
  Methanol (C00132, CH4O)
  Rhodomycin D (C12426, C28H31NO11)
  10-Carboxy-13-deoxycarminomycin (C12427, C27H29NO11)

Substrate-product pairs
  Rhodomycin D / 10-Carboxy-13-deoxycarminomycin (RC00460)
  Methanol / Rhodomycin D (RC00461)

Pathways
  Biosynthesis of type II polyketide products (map01057)
  Biosynthesis of secondary metabolites (map01110)

Orthologs
  10-carbomethoxy-13-deoxycarminomycin esterase (dnrP, dauP, K15953)

Comment
  10-carbomethoxy-13-deoxycarminomycin esterase, dnrP

Cross-references
  RHEA: 40250
